Text mining of the figure suggests these Homo sapiens genes: TIRAP, MYD88, TOLLIP, IRAK4, IRAK1, IRAK2, SOCS1, CYLD, TRAF6, TRIM13, TAB2, TAB1, NLRC5, TLR2, IL1B
Text mining of the figure suggests these Mus musculus genes: Tirap, Myd88, Tollip, Irak4, Irak1, Irak2, Socs1, Cyld, Traf6, Trim13, Tab2, Tab1, Nlrc5, Tlr2

Caption: Exogenous and endogenous protein regulation of the TLR2/1 signaling pathway. Initial regulation could begin with SSL3 inhibition of αSyn recognition or A46R disturbance of the MyD88-TIR interface (Node A; Figure ). Tollip, A52 and SOCS1 could be manipulated to inhibit signaling at the IRAK complex (Node B; Figure ). TRAF6 inhibition could be achieved by interference with Trim13 or positive modulation of SOCS1, MST4, thymosin β4, cereblon, A52R, A20, and CYLD (Node C; Figure ). Lastly NLRC5 and N1L could be positively upregulated to inhibit the IKKs (Node D; Figure ). The modes of action for K1L and AMWAP are not established, but these two proteins along with upregulation of the transcription factor Nrf2 are also potential targets for TLR2/1 modulation.
Paper: Toll-Like Receptor 2 Signaling and Current Approaches for Therapeutic Modulation in Synucleinopathies. Ian F. Caplan, et al. Front Pharmacol. 2018;9:417. PMC5945810, F2
Pathway figure: Protein regulation of the TLR2/1 signaling pathway
